Type: protein
Organism: Homo sapiens

Curated causal relations that act on it:
1. MYOD1/SWI/SNF complex (complex: MYOD1, PBX1, SWI/SNF complex) increases the expression of [this protein] by transcriptional regulation (indirect).
  Evidence (PMID 15870273; Homo sapiens, muscle): Swi/snf enzymes are necessary for myod to activate muscle gene transcription / myod increased the expression of 94 genes and decreased that of 70 genes /these 94 genes (represented by 96 array features) were analyzed for their dependence on a functional brg1-based swi/snf complex. In the presence of dominant-negative brg1, 29 genes did not achieve full activation by myod, as determined by statistical criteria (q 0.05) and a twofold or more decrease in expression level (table 1; see also table s1 in the supplemental material)

Regulated entity: TNNC2
Identifier: P02585
Protein name: Troponin C, skeletal muscle